TAN 67
organism not stated, Comparative Toxicogenomics Database, MeSH C094142

Interactions in context:
- TAN 67 binds to and results in increased activity of DRD1 protein (PMID 19482038)
